MNXR148002: 2-dehydro-3-deoxy-D-fuconate glycolaldehyde

Reaction: 2-dehydro-3-deoxy-D-fuconate (MNXM1371575) = pyruvate (MNXM23) + (R)-lactaldehyde (MNXM909)
Mass and charge balanced.
EC numbers: 4.1.2.18 (2-dehydro-3-deoxy-L-pentonate aldolase)

The same reaction in each source database:
- KEGG R03081 (2-dehydro-3-deoxy-D-fuconate glycolaldehyde): 2-Dehydro-3-deoxy-D-fuconate <=> Pyruvate + (R)-Lactaldehyde
- ModelSEED rxn02210 (2-Dehydro-3-deoxy-D-fuconate glycolaldehyde; R03081): 2-Dehydro-3-deoxy-D-fuconate = Pyruvate + D-Lactaldehyde
